Cornea plana congenita
KEGG disease H01029
Category: Congenital malformation

Cornea plana congenita is a rare hereditary anomaly in which the normal protrusion of the cornea from the sclera is missing. Clinical features include hyperopia, slight microcornea, an extended limbus zone, and arcus lipoides seen even before the age of 20. Cornea plana congenita occurs in a mild autosomal dominant (CNA1) and a more severe autosomal recessive (CNA2) form. CNA2 has a high prevalence in the Finnish population due to strong founder effect.

Genes:
(CNA2) KERA (keratocan)

Classification:
Human diseases in ICD-11 classification > 20 Developmental anomalies > Structural developmental anomalies primarily affecting one body system > Structural developmental anomalies of the eye, eyelid or lacrimal apparatus > LA11  Structural developmental anomalies of the anterior segment of eye

Cross-references:
ICD-11: LA11.1
OMIM: 217300 121400

References:
Tahvanainen E et al. The genetics of cornea plana congenita. J Med Genet 33:116-9 (1996) PMID:8929947
Forsius H et al. Autosomal recessive cornea plana. A clinical and genetic study of 78 cases in Finland. Acta Ophthalmol Scand 76:196-203 (1998) PMID:9591953
Sigler-Villanueva A et al. Autosomal dominant cornea plana: clinical findings in a Cuban family and a review of the literature. Ophthalmic Genet 18:55-62 (1997) PMID:9228241
Pellegata NS et al. Mutations in KERA, encoding keratocan, cause cornea plana. Nat Genet 25:91-5 (2000) doi:10.1038/75664
